Indigo Carmine
Mus musculus, Comparative Toxicogenomics Database, MeSH D007203

Indigo Carmine binds to protein:
- Ahr (PMID 15001395)

Indigo Carmine results in increased expression of mRNA:
- Cyp1a1 (PMID 15882963)
